Organism: Leptospira biflexa serovar Patoc (strain Patoc 1 / ATCC 23582 / Paris)

Sub-pathway: spermidine from putrescine
Step 1 of 1: Polyamine aminopropyltransferase, gene speE (LEPBI_II0106), UniProt B0STV8, EC 2.5.1.16
  S-adenosyl 3-(methylsulfanyl)propylamine + putrescine = S-methyl-5'-thioadenosine + spermidine + H(+) [RHEA:12721]
  Location: Cytoplasm
  Function: Catalyzes the irreversible transfer of a propylamine group from the amino donor S-adenosylmethioninamine (decarboxy-AdoMet) to putrescine (1,4-diaminobutane) to yield spermidine.
  Evidence for the pathway: by sequence model

Pathway: spermidine biosynthesis (amine and polyamine biosynthesis) in Leptospira biflexa serovar Patoc (strain Patoc 1 / ATCC 23582 / Paris).
